Curated chemical-gene interactions, Comparative Toxicogenomics Database
Organism: Cavia porcellus

Effects on cell and tissue processes:
- the compound analog inhibits the reaction [cobra venom factor results in increased complement activation], in Serum (PMID 8014028)
- the compound analog inhibits the reaction [Zymosan results in increased complement activation], in Serum (PMID 8014028)
- the compound inhibits the reaction [cobra venom factor results in increased complement activation], in Serum (PMID 8014028)
- the compound inhibits the reaction [Zymosan results in increased complement activation], in Serum (PMID 8014028)

Compound: Heparin (MeSH D006493)
